Text mining of the figure suggests these Homo sapiens genes: INS, STAT3, CBS, SIRT1

Caption: Roles and mechanisms of CBS/H2S and CSE/H2S system in breast cancer. The overexpression of CBS and CBS gene polymorphism in human breast cancer results in the accumulation of cystathionine, which protects human breast cancer cells against excess ROS and chemotherapeutic drug-induced apoptosis. STAT3 may promote CSE expression via activation of the CSE promoter and CSE could reversely regulate STAT3 expression via the SIRT1/acetyl STAT3 pathway and consequently enhance the effect of STAT3 on CSE. CSE also may promote the metastasis of breast cancer via the VEGF signaling pathway. CBS, cystathionine β-synthase; H2S, hydrogen sulfide; CSE, cystathionine γ-lyase; ROS, reactive oxygen species; SIRT1, sirtuin 1; STAT3, signal transducer and activator of transcription 3; VEGF, vascular endothelial growth factor; PI3K, phosphatidylinositol 3-kinase; Akt, protein kinase B; FAK, focal adhesion kinase; Ras, rat sarcoma; Raf, rapidly accelerated fibrosarcoma; ERK, extracellular signal-regulated protein kinase.
Paper: Therapeutic potential of endogenous hydrogen sulfide inhibition in breast cancer. Ming Li, et al. Oncol Rep. 2021 May;45(5):68. PMC8020202, Figure 2
Pathway figure: Roles and mechanisms of CBS/H2S and CSE/H2S system in breast cancer
